Regulated entity: ATG2B
Type: protein
Organism: Homo sapiens
Identifier: Q96BY7
Protein name: Autophagy-related protein 2 homolog B

Curated causal relations that act on it:
1. WDR45 (WD repeat domain phosphoinositide-interacting protein 4) up-regulates the activity of ATG2B by binding.
  Evidence (PMID 28561066; Homo sapiens, U2-OS cell): WIPI4 interacts with ATG2, AMPK and ULK1. Upon starvation and AMPK activation, WIPI4-ATG2 dissociates from AMPK and ULK1 and localizes at nascent autophagosomes, potentially supporting further autophagosome maturation.